Relations of Homo sapiens ALDOA in PathBank, through Pathway Commons
These relations were computed from reaction records, so a cited paper may support only one of the underlying steps.

ALDOA catalyses a step that follows the step catalysed by GPD1.
ALDOA catalyses a step that precedes the step catalysed by GPD1 [PMID 2649152, 3355497, 3943520, 6696436, 7717389, 7772607 and 2 more].